A biochemical reaction

Equation
ATP + Arachidonate + CoA <=> AMP + Diphosphate + Arachidonyl-CoA

Compounds
- ATP (C00002, C10H16N5O13P3)
- CoA (C00010, C21H36N7O16P3S)
- Diphosphate (C00013, H4P2O7)
- AMP (C00020, C10H14N5O7P)
- Arachidonate (C00219, C20H32O2)
- Arachidonyl-CoA (C02249, C41H66N7O17P3S)

Substrate-product pairs
- CoA / Arachidonyl-CoA (RC00004)
- Arachidonate / Arachidonyl-CoA (RC00014)

The reaction described above: arachidonate:CoA ligase (AMP-forming)
KEGG reaction R01598

Enzymes
- arachidonate---CoA ligase (EC 6.2.1.15)

Cross-references
- RHEA: 19716
